Curated chemical-gene interactions, Comparative Toxicogenomics Database
Organism: Homo sapiens

The compound results in decreased activity of protein:
- ACHE (PMID 26210933)

Interactions in context:
- the compound inhibits the reaction [cyclohexyl methylphosphonofluoridate results in decreased activity of ACHE protein] (PMID 26210933, 27129421)
- the compound inhibits the reaction [Paraoxon results in decreased activity of ACHE protein] (PMID 26210933)
- the compound inhibits the reaction [Sarin results in decreased activity of ACHE protein] (PMID 27129421)

Compound: 1-((4-(aminocarbonyl)pyridinio)trimethylene)-2-((hydroxyimino)methyl)pyridinium (MeSH C531547)
